Relations of Homo sapiens SRC in PhosphoSitePlus, through Pathway Commons

SRC changes the state of ARAF [PMID 7542586, 8876196, 9020159, 9234708, 9823899, 10205168 and 26 more]; ARHGEF4 [PMID 1652056, 7982920, 8052307, 9029085, 9307042, 9593664 and 25 more]; BCAR1 [PMID 8621540, 10446041, 10753828, 11257116, 11369622, 11604500 and 36 more]; BMX [PMID 10688651, 11331870, 14532277, 27601470]; CALM1 [PMID 1708307, 8125934, 8316840, 8639568, 8903320, 9115251 and 21 more]; CALM2 [PMID 1708307, 8125934, 8316840, 8639568, 8903320, 9115251 and 21 more]; CALM3 [PMID 1708307, 8125934, 8316840, 8639568, 8903320, 9115251 and 21 more]; CBL [PMID 9525940, 9890970, 9988765, 10829062, 11804588, 11994282 and 18 more]; CDC42 [PMID 11817894, 14506284, 15788770, 20736484]; CDH1 [PMID 8081883, 9628900, 10593980, 11279024, 11836526, 12571228 and 14 more]; CDK4 [PMID 9325318, 10831586, 14597415, 16782892, 17254966, 17254967 and 11 more]; CHN2 [PMID 1708307, 8125934, 8316840, 8903320, 9115251, 9398617 and 15 more]; CTNNB1 [PMID 9628900, 10593980, 11279024, 11836526, 12571228, 12740122 and 27 more]; DAPP1 [PMID 1374684, 1381348, 2466336, 2833705, 7543144, 7624799 and 136 more]; DLG4 [PMID 9005855, 18721130, 21441918, 22709448, 24981431, 25330739]; DOK1 [PMID 1652056, 7982920, 8052307, 9029085, 9307042, 9593664 and 47 more]; EGFR [PMID 1314835, 1537335, 1688559, 2022651, 2022652, 2543678 and 261 more]; EPS8 [PMID 1652056, 7982920, 8052307, 9029085, 9307042, 9593664 and 52 more]; GAB1 [PMID 1374684, 1381348, 1652056, 2466336, 2833705, 7543144 and 202 more]; GJA1 [PMID 11035005, 12506110, 17360941, 17646646, 18065522, 18083107 and 19 more]; GRIN1 [PMID 9005855, 21113815, 21441918, 25330739]; GSN [PMID 1652056, 7982920, 8052307, 8744948, 9029085, 9307042 and 27 more]; GUCY1B1 [PMID 16079134, 18296501, 18485089]; HRAS [PMID 1379346, 1549362, 1604323, 1652056, 1708307, 2116237 and 169 more]; ITGB3 [PMID 8631894, 10330414, 11723131, 12359711, 14996908, 15695822 and 25 more].
SRC changes the state of JUP [PMID 8081883, 9628900, 14517306, 15872086]; KDR [PMID 10749680, 11103941, 11387210, 11600407, 12214271, 12464388 and 31 more]; KRAS [PMID 1604323, 1708307, 7542586, 7898932, 8125934, 8223433 and 82 more]; NRAS [PMID 1379346, 1604323, 1708307, 7542586, 7898932, 8125934 and 87 more]; PAK1 [PMID 10330411, 12006652, 12676796, 15333633, 15800193, 19664994 and 31 more]; PAK2 [PMID 12676796, 15800193, 16964243, 17494752, 18212344, 18319301 and 58 more]; PAK3 [PMID 12676796, 15800193, 17077177, 27251275, 36319849]; PARP1 [PMID 10811113, 15126337, 16024610, 18296501, 34762994]; PDPK1 [PMID 1374684, 1381348, 1652056, 2466336, 2833705, 7543144 and 154 more]; PIK3CA [PMID 1652056, 7982920, 8052307, 9029085, 9307042, 9593664 and 35 more]; PLCG2 [PMID 1374684, 1381348, 2466336, 2833705, 7517665, 7543144 and 165 more]; PPP2CA [PMID 1325671, 10978272, 12815057, 12921784, 15564375, 15637081 and 45 more]; PRKCD [PMID 1334462, 1708307, 2196173, 7499357, 7935392, 8125934 and 103 more]; PTK2 [PMID 7529876, 7597091, 8051157, 8824286, 9388267, 9706149 and 352 more]; PTPRA [PMID 7529876, 8670803, 10623581, 10698938, 11689444, 12387730 and 3 more]; PXN [PMID 7615549, 10753828, 11369622, 11695992, 11784715, 12590707 and 28 more]; RAC1 [PMID 1374684, 1381348, 1652056, 2466336, 2833705, 7479768 and 323 more]; RAF1 [PMID 7542586, 7692235, 8876196, 9020159, 9234708, 9689060 and 65 more]; RAPGEF1 [PMID 10318861, 10976102, 12734187, 14551197, 15320955, 18957052 and 7 more]; RET [PMID 8637703, 10445857, 11713247, 11956105, 12444552, 14711813 and 17 more]; RHOA [PMID 1374684, 1381348, 2466336, 2833705, 7479768, 7543144 and 208 more]; RRAS [PMID 1708307, 7997267, 8125934, 8316840, 8903320, 9032297 and 29 more]; SDC2 [PMID 15564375, 16893902, 16997272, 25884760]; SHC1 [PMID 1374684, 1381348, 2466336, 2833705, 7543144, 7568118 and 225 more]; SPTAN1 [PMID 7529876, 12387730, 12446661, 18180459, 19690332, 20562096 and 5 more].
SRC changes the state of STAT1 [PMID 8197134, 9153303, 9355737, 9724754, 10358045, 10542198 and 142 more]; STAT3 [PMID 8626374, 9153303, 9154828, 9305919, 9344858, 9355737 and 423 more]; STAT5A [PMID 9153303, 9355737, 9573010, 9813040, 10358045, 10803464 and 136 more]; STAT5B [PMID 9153303, 9355737, 10358045, 11046040, 11369651, 11751923 and 71 more]; TFG [PMID 1374684, 1381348, 2466336, 2833705, 7543144, 7624799 and 119 more]; THRB [PMID 22227104, 25275301, 27254276]; VAV3 [PMID 1374684, 1381348, 2466336, 2833705, 7543144, 7624799 and 133 more]; WASF1 [PMID 1374684, 1381348, 1652056, 2466336, 2833705, 7543144 and 152 more]; YAP1 [PMID 14765127, 18280240, 18701449, 20190765, 20562096, 23852372 and 17 more].
SRC controls phosphorylation of ABL1 [PMID 10635328, 11847100, 16076903, 16787943, 22975324, 32393599]; ACLY [PMID 15592455, 16464493, 16493040, 17016520, 17360941, 19369195 and 12 more]; AFAP1 [PMID 9655255, 21983960, 25884760]; AGO2 [PMID 19835603, 21071408, 23636329, 25036361, 25175024, 26443379 and 4 more]; AGTR1 [PMID 9516477, 15143154]; AKAP8 [PMID 18698806, 21403953, 21447384, 22461510, 25770215, 25814448]; ANXA1 [PMID 2457390, 16052208, 18180459, 20007894, 20190765, 20562096 and 8 more]; ANXA2 [PMID 15302870, 16497976, 17016520, 17287340, 17389395, 17646646 and 63 more]; AP2B1 [PMID 15592455, 17456551, 18083107, 18938240]; AR [PMID 17045208, 20383201, 28055971, 31819114]; ARAF [PMID 7542586, 8876196, 9020159, 9234708, 9823899, 10205168 and 20 more]; ARHGAP35 [PMID 15592455, 16464493, 16493040, 16497976, 16513268, 16946300 and 52 more]; ARHGAP5 [PMID 10713673, 18180459, 18829532, 19534553, 20007894, 20090780 and 6 more]; ARHGDIA [PMID 16943322, 20028975, 20736484, 21253578, 25814448, 32003021 and 1 more]; ARHGDIB [PMID 15592455, 18180459, 19321744, 20562096, 23628362, 23874979 and 4 more]; ARHGEF2 [PMID 31420453]; ARHGEF4 [PMID 18653540]; ARHGEF7 [PMID 16892055, 17093062, 20375009, 34582006]; ATG9A [PMID 21983960, 27934868]; ATP1A1 [PMID 16946300, 17016520, 17360941, 17389395, 18083107, 18180459 and 31 more]; ATXN2L [PMID 18698806]; AURKA [PMID 16083426, 18691976, 25159151, 27242098]; BAIAP2L1 [PMID 18180459, 18707149, 19534553, 20007894, 20736484, 21253578 and 3 more]; BCAR1 [PMID 10446041, 10753828, 11257116, 11369622, 12590707, 12601080 and 29 more]; BCKDK [PMID 32238881].
SRC controls phosphorylation of BCLAF1 [PMID 17287340, 18669648, 18698806, 18707149, 19413330, 20230923 and 13 more]; BDKRB2 [PMID 16226010]; BMX [PMID 10688651, 14532277, 27601470]; CACNA1C [PMID 17942635]; CALM1 [PMID 8639568, 15866726, 22659450, 22673903, 25830911]; CALM2 [PMID 8639568, 15866726, 22659450, 22673903, 25830911]; CALM3 [PMID 8639568, 15866726, 22659450, 22673903, 25830911]; CAPN2 [PMID 35697802]; CASP8 [PMID 16619028, 18086677, 18089778, 18216014, 18974049, 19851329 and 5 more]; CASP9 [PMID 29844931]; CAV1 [PMID 8632005, 11075810, 11805080, 12036959, 12135605, 12529448 and 58 more]; CAV2 [PMID 12091389, 15504032, 18081315, 18180459, 18669648, 19835603 and 8 more]; CBL [PMID 9525940, 9890970, 9988765, 10829062, 11804588, 11994282 and 18 more]; CBLC [PMID 11804588, 20525694, 24425877]; CCDC88A [PMID 18180459, 19901323, 20007894, 20562096, 20736484, 21403953 and 14 more]; CCDC88C [PMID 29487190]; CCR7 [PMID 26789922, 31644919]; CD46 [PMID 11901164, 15592455, 17360941, 18083107, 18180459, 19534553 and 11 more]; CD93 [PMID 18083107, 26848865]; CDC25A [PMID 27485204]; CDC42 [PMID 14506284, 20736484]; CDCP1 [PMID 14739293, 15851033, 18269919, 20501830, 20736484, 21253578 and 6 more]; CDH1 [PMID 11836526, 15601859, 18180459, 18624796, 20736484, 21983960 and 5 more]; CDH2 [PMID 16371504, 28163245]; CDH5 [PMID 16027153, 16909109, 18083107, 20190765, 21037229, 21123455 and 18 more].
SRC controls phosphorylation of CDK1 [PMID 1532335, 1850698, 7743995, 7841526, 8428596, 8441405 and 267 more]; CDK4 [PMID 18479465]; CDKN1B [PMID 9325318, 10831586, 14597415, 16195327, 16782892, 17254966 and 19 more]; CEACAM1 [PMID 11278391, 11485912, 20736484, 34656562, 34666041]; CFL1 [PMID 15592455, 16497976, 18083107, 18180459, 19690332, 19802004 and 11 more]; CHKA [PMID 21822308]; CHN2 [PMID 17560670]; CHRNA7 [PMID 16251431]; CLTC [PMID 10089883, 16946300, 18180459, 19289168, 19690332, 20090780 and 4 more]; CNKSR1 [PMID 24825906, 26319181]; CNN2 [PMID 18698806, 20190765, 22461510, 22964225, 25159151, 25884760]; CNN3 [PMID 18698806, 20190765, 22461510, 22964225, 25884760]; CORO7 [PMID 18581049, 33162394]; CTNNB1 [PMID 10593980, 11279024, 11836526, 12571228, 12740122, 14517306 and 23 more]; CTTN [PMID 9748248, 15056655, 15561106, 16212419, 18180459, 18698806 and 25 more]; CYP19A1 [PMID 19556341, 31652308]; DAAM1 [PMID 31406243]; DAPK1 [PMID 17803936]; DAPP1 [PMID 10770799, 10880360, 11102801, 14688341, 15247305, 15494510 and 14 more]; DDR2 [PMID 11884411, 16186108, 18083107, 21253578, 22461510, 24349301 and 1 more]; DGKA [PMID 15773894, 17700527, 18424699, 35962191]; DLG4 [PMID 18721130, 22709448, 24981431]; DMAP1 [PMID 25814448, 30553276]; DNM2 [PMID 21411625, 33113375]; DOK1 [PMID 10688886, 11489946, 11551902, 11841937, 15570572, 15592455 and 18 more].
SRC controls phosphorylation of DUSP12 [PMID 36370849]; DVL2 [PMID 19690332, 19920076]; EGFR [PMID 1314835, 1537335, 1688559, 2022651, 2022652, 2543678 and 259 more]; ELMO1 [PMID 15592455, 15952790, 19605366, 20562096, 25332238, 26205662]; EMD [PMID 15592455, 16212419, 16857009, 17081983, 18220336, 19789182 and 12 more]; ENG [PMID 25070888]; EPS8 [PMID 10395945, 16946300, 17016520, 18083107, 18180459, 19534553 and 17 more]; ERBB2 [PMID 1706616, 9637788, 11157014, 11238891, 11940572, 12049736 and 73 more]; ESR1 [PMID 7539106, 9500442, 10571988, 11145737, 16741565, 17068199 and 4 more]; ETS1 [PMID 19276368, 19690332, 22424773, 25117710, 36305724]; EWSR1 [PMID 18698806, 20090780]; EYA3 [PMID 19651622, 19664994, 21659604, 21712546, 21983960, 22115753 and 7 more]; EZR [PMID 1382070, 9230083, 12560083, 14504278, 15531580, 15623525 and 18 more]; F11R [PMID 17360941, 18083107, 18180459, 18669648, 18707149, 19534553 and 19 more]; FBXO5 [PMID 20717963]; FCRL3 [PMID 12051764, 21394647]; FER [PMID 17192257, 17360941, 18083107, 18180459, 18691976, 19159681 and 21 more]; FERMT2 [PMID 20736484, 25884760, 26037143]; FHIT [PMID 15007172, 15835917, 16407838, 17142325, 19004824]; FHL1 [PMID 29434030]; FHOD1 [PMID 24331927]; FIP1L1 [PMID 16497976, 18698806]; FLOT1 [PMID 24983503]; FLT4 [PMID 16076871, 18083107, 20431062, 21253578]; FOS [PMID 17160021, 22105363].
SRC controls phosphorylation of FUBP1 [PMID 15592455, 17360941, 18698806, 20090780, 20562096, 21983960 and 3 more]; FUS [PMID 26403203, 37071594]; FXN [PMID 25948553]; G3BP1 [PMID 18452278, 18698806]; G6PD [PMID 15951569, 16946300, 17360941, 18083107, 18180459, 19359662 and 21 more]; GAB1 [PMID 9658397, 9890893, 10428027, 10978177, 11323411, 11779868 and 50 more]; GAK [PMID 28135906]; GAPDH [PMID 15592455, 17488287, 32539222]; GBF1 [PMID 20562096, 34870592, 37604968]; GIT1 [PMID 12695502, 14523024, 17310244, 20689073, 22302306, 24699139]; GJA1 [PMID 11035005, 17360941, 17646646, 18065522, 18083107, 18180459 and 18 more]; GLO1 [PMID 34838714]; GLRB [PMID 11882681]; GRB10 [PMID 10871840]; GRIK2 [PMID 25201974]; GRIN1 [PMID 21113815]; GRIN2A [PMID 9005855, 10195142, 10846184, 19834457, 20448061, 21441918 and 3 more]; GRK2 [PMID 11566877, 15994317, 16725308]; GSK3B [PMID 10995469, 11495916, 12228224, 12522140, 12764143, 12890758 and 128 more]; GSN [PMID 10210201, 23791551, 25814448]; GTF2I [PMID 9837922, 11313464, 11373296, 11934902, 15664986, 16314517 and 4 more]; GUCY1B1 [PMID 16079134, 18485089]; HCN4 [PMID 17977941]; HCRTR1 [PMID 18198212]; HDAC3 [PMID 30317579, 31430896].
SRC controls phosphorylation of HIPK2 [PMID 15592455, 16464493, 16946300, 17016520, 17360941, 18083107 and 53 more]; HK1 [PMID 25814448, 28054552]; HK2 [PMID 28054552]; HLA-A [PMID 6304688, 20090780, 20562096, 23911959, 24275569]; HLA-B [PMID 6304688, 23911959]; HNF4A [PMID 22308320]; HNRNPK [PMID 12052863, 16854432, 16964243, 17360941, 18452278, 18698806 and 16 more]; HRAS [PMID 20860994, 22322096, 25157176, 25884760, 26617336, 33413561 and 1 more]; HSP90AA1 [PMID 16946300, 17360941, 21552520, 22727666, 23867252, 25159151 and 1 more]; HSP90AB1 [PMID 17855507, 21712546, 23867252, 25814448, 25884760]; IKBKB [PMID 12645577, 12707358, 20450893, 24386391, 26353931]; IKBKG [PMID 23131831]; IQGAP1 [PMID 16946300, 17360941, 18083107, 18180459, 19050761, 19534553 and 18 more]; ITGB3 [PMID 8631894, 10330414, 11723131, 12359711, 14996908, 15695822 and 25 more]; ITGB7 [PMID 16874740]; JUP [PMID 8081883, 14517306]; KCNA3 [PMID 11812778, 19166614, 26655221]; KCNB1 [PMID 19622611, 22745487, 26115091]; KCND3 [PMID 22198508]; KCNJ1 [PMID 11719519, 12217858, 12556363, 19706464]; KDR [PMID 10749680, 11103941, 11387210, 12214271, 14532277, 15026417 and 26 more]; KHSRP [PMID 18698806, 20090780]; KIF11 [PMID 20166139, 20562096, 28646493]; KLF16 [PMID 22203677]; KNSTRN [PMID 33510346].
SRC controls phosphorylation of KRAS [PMID 20860994, 22322096, 25884760, 26854235, 30644389, 34725361]; KRT19 [PMID 18180459, 20562096, 20736484, 21049038, 21253578, 23312004 and 2 more]; L1CAM [PMID 9570805, 9651214, 12082080, 19720049, 25884760, 29109170]; LASP1 [PMID 15138294, 16094384, 19718473, 20007894, 21403953, 21447384 and 5 more]; LDHA [PMID 16493040, 18180459, 19605366, 19690332, 20068231, 20090780 and 24 more]; LMNA [PMID 15630448, 18974108, 20526349, 21424530, 22745804, 23583981 and 6 more]; LPIN1 [PMID 33203880]; LPP [PMID 12522270, 15144186, 15570572, 15592455, 15659558, 15951569 and 17 more]; LRP1 [PMID 11854294, 18381291, 21650223, 22461510, 25884760]; MAPRE1 [PMID 27698945, 31505167, 32469452]; MAPT [PMID 14999081, 15356202, 16115884, 17562708, 18070606, 19542604 and 4 more]; MDM2 [PMID 25624478, 29262653]; MEGF10 [PMID 23954233, 28498977]; MMP14 [PMID 17389600, 18621744, 19509114, 20190765, 20651331, 21253578 and 4 more]; MPZL1 [PMID 11751924, 17016520, 18083107, 18180459, 18578522, 18669648 and 46 more]; MUC1 [PMID 11152665, 14521915, 16888623, 17545600, 18083107, 18180459 and 8 more]; MYH9 [PMID 25635050]; MYLK [PMID 11113114, 12408982, 20861316, 24719451]; NCKIPSD [PMID 23342115]; NDFIP2 [PMID 20534535]; NDUFV2 [PMID 22823520]; NEDD4 [PMID 25292214]; NELFCD [PMID 22238675]; NOS2 [PMID 16116474, 19470583, 19875457, 23312004]; NOXA1 [PMID 20943948].
SRC controls phosphorylation of NPHP1 [PMID 21357692]; NPHS1 [PMID 16968782, 19882202, 21695412, 22718751, 25404734, 27033705 and 1 more]; NR1H4 [PMID 29968724]; NRAS [PMID 20860994, 22322096, 25157176, 25884760, 26617336]; OCLN [PMID 18180459, 19017651, 20007894, 21983960]; OTUB1 [PMID 20553488, 21983960, 35927303, 37330581]; PAG1 [PMID 10790433, 16464493, 16493040, 16497976, 16946300, 17360941 and 23 more]; PAK1 [PMID 15333633, 19664994, 19690332, 20068231, 20363803, 20417602 and 26 more]; PAK2 [PMID 16964243, 17494752, 18212344, 18669648, 19276368, 19351860 and 54 more]; PAK3 [PMID 17077177, 27251275, 36319849]; PANX1 [PMID 30814251, 35563450]; PARP1 [PMID 34762994]; PBK [PMID 18180459, 20736484, 22461510, 23874979, 25159151, 27016416 and 5 more]; PDCD6IP [PMID 12771190, 15557335, 20190765, 25814448, 27251275, 34688656]; PDHA1 [PMID 16497976, 17360941, 18083107, 18180459, 19276368, 19415658 and 16 more]; PDPK1 [PMID 11054117, 11481331, 12738763, 15713897, 16314505, 18024423 and 2 more]; PEAK1 [PMID 18083107, 18180459, 19534553, 20068231, 20090780, 20190765 and 21 more]; PELP1 [PMID 17194752]; PFN1 [PMID 15592455, 16493040, 17016520, 18083107, 18180459, 19534553 and 17 more]; PIK3CA [PMID 20736484, 21049007, 21437283, 22461510, 24298013, 25159151 and 2 more]; PIP5K1C [PMID 15738269, 16616931, 20850356]; PKD1 [PMID 10362514, 21126580]; PKP3 [PMID 15951569, 17016520, 17389395, 18180459, 19534553, 20007894 and 8 more]; PLCG2 [PMID 11606584, 12181444, 12780340, 14656219, 15144186, 15184383 and 24 more]; PLD2 [PMID 19715678, 20176813].
SRC controls phosphorylation of PLEKHG2 [PMID 24378532, 25159151]; PLSCR1 [PMID 11390389, 12871937, 32292520]; PPP2CA [PMID 1325671, 10978272, 12921784, 16286244, 16387841, 17303700 and 41 more]; PRC1 [PMID 20190765, 21403953, 21447384, 21712546, 22461510, 25159151 and 2 more]; PRKAA2 [PMID 34673141]; PRKCD [PMID 10319993, 15133032, 15811957, 16464493, 16493040, 16497976 and 63 more]; PRKD1 [PMID 12505989, 12637538, 15024053, 15226414, 16891660, 17804414 and 1 more]; PRKD2 [PMID 28842658]; PRMT5 [PMID 32759981]; PROM1 [PMID 19296573, 23312004, 24882578, 26029999, 27251275, 32201384]; PTEN [PMID 11948419, 18180459, 19345329, 21532586, 22891331, 23995781 and 2 more]; PTK2 [PMID 7529876, 7597091, 8051157, 8824286, 9748249, 10446041 and 336 more]; PTK2B [PMID 10713673, 10867021, 12023386, 12231407, 12368297, 12486027 and 36 more]; PTPN6 [PMID 7512963, 8114715, 10488096, 12468540, 14551136, 14699166 and 36 more]; PTPRA [PMID 8670803, 10623581, 10698938, 11689444, 16505154, 16507567 and 1 more]; PTPRJ [PMID 22898603, 24583284, 25159151]; PTTG1IP [PMID 17016520, 17360941, 17389395, 18083107, 18180459, 19534553 and 28 more]; PXN [PMID 10753828, 11369622, 11784715, 12590707, 14636584, 15728464 and 26 more]; RAB34 [PMID 18180459, 18707149, 20007894, 20190765, 20562096, 20736484 and 8 more]; RAC1 [PMID 20736484, 22163037, 34252134]; RACK1 [PMID 12400005, 15592455, 16849317, 17574549, 19423701, 20090780 and 5 more]; RAF1 [PMID 7542586, 7692235, 8876196, 9020159, 9234708, 9689060 and 64 more]; RAPGEF1 [PMID 10318861, 12734187, 14551197, 15320955, 18957052, 20581864 and 6 more]; RBM10 [PMID 18698806]; RET [PMID 8637703, 10445857, 11713247, 11956105, 12444552, 14711813 and 16 more].
SRC controls phosphorylation of RGS16 [PMID 11602604, 12588871]; RHBG [PMID 18635543]; RHOA [PMID 20736484, 23027962, 25884760]; RHOU [PMID 18086875, 20547754]; RIPK1 [PMID 15144186, 18180459, 20007894, 20190765, 20393185, 20562096 and 3 more]; RMDN3 [PMID 21513978, 22544307, 24501773, 31075141]; RPS6KA3 [PMID 12601080, 16946300, 17785202, 18156174, 19276368, 19362540 and 6 more]; RPS6KB2 [PMID 16640565]; RRAS [PMID 10570155, 11682467, 16522685]; SDC1 [PMID 18180459, 19228696, 19901323, 20190765, 20736484, 25159151 and 3 more]; SDC2 [PMID 16997272, 25884760]; SDC4 [PMID 17016520, 17389395, 18083107, 18180459, 19534553, 20736484 and 13 more]; SDCBP [PMID 17360941, 18083107, 18180459, 20190765, 20736484, 21214269 and 11 more]; SDHA [PMID 22823520]; SF3B2 [PMID 18698806, 21983960]; SFPQ [PMID 18698806, 20090780, 23186163]; SH3GL1 [PMID 16054026]; SH3GLB1 [PMID 18180459, 18474606, 20007894, 20736484, 21253578, 22461510 and 2 more]; SH3PXD2B [PMID 20943948]; SHC1 [PMID 7568118, 7651538, 7731718, 8084588, 8702633, 8939605 and 93 more]; SHC3 [PMID 11791173, 16126371]; SIRT2 [PMID 24996174]; SLC11A1 [PMID 29723216]; SLC25A4 [PMID 20007455, 20833797, 24349301]; SLC6A4 [PMID 21992875].
SRC controls phosphorylation of SNCA [PMID 11078745, 11162638, 11744621, 11821392, 12096713, 12893833 and 3 more]; SOCS1 [PMID 31101761]; SPRY2 [PMID 12593795, 12815057, 15564375, 15637081, 16000370, 16479008 and 8 more]; SPTAN1 [PMID 12446661, 18180459, 19690332, 20562096, 20736484, 21406692 and 3 more]; SRRT [PMID 18698806]; STAP2 [PMID 12540842, 19393627, 20736484, 22617229, 27251275, 35725273]; STAT1 [PMID 8197134, 9153303, 9724754, 10542198, 10645003, 10748192 and 131 more]; STAT3 [PMID 8626374, 9153303, 9154828, 9305919, 9344858, 9484840 and 412 more]; STAT5A [PMID 9153303, 9573010, 9813040, 10803464, 10849428, 11046040 and 125 more]; STAT5B [PMID 9153303, 11046040, 11751923, 11875080, 12411494, 12456798 and 59 more]; STING1 [PMID 31527250, 32926474, 34933455, 37036972]; SYNJ2 [PMID 23076136]; TERT [PMID 12808100, 18829466, 20211239, 24413564, 26908447]; TFG [PMID 18698806]; TFRC [PMID 15592455, 15951569, 16464493, 16497976, 16946300, 17016520 and 32 more]; TGFBR2 [PMID 16859511, 17440088, 18174260, 24983314]; THOC5 [PMID 18373705, 23032722, 26919114]; THRAP3 [PMID 18698806]; THRB [PMID 25275301, 27254276]; TIMP2 [PMID 30227959]; TLR3 [PMID 12509442, 17178723, 22810896]; TNK2 [PMID 12522270, 15951569, 16946300, 17016520, 17360941, 17389395 and 34 more]; TNS3 [PMID 16946300, 19732724]; TP53 [PMID 25071020]; TP73 [PMID 17535448].
SRC controls phosphorylation of TRIM25 [PMID 15592455, 16464493, 16493040, 16946300, 17360941, 18180459 and 14 more]; TRIP10 [PMID 21525036]; TRIP6 [PMID 14688263, 15988003, 17591779, 20562096, 20876301, 21437283 and 3 more]; TRPV1 [PMID 16319926]; TUBB3 [PMID 16946300, 17360941, 18180459, 19534553, 19605366, 20090780 and 8 more]; UGT2B7 [PMID 19289110, 20562096, 21056984]; USP2 [PMID 29490279]; VAMP7 [PMID 23471971, 30404838]; VAV3 [PMID 8986718, 9099726, 9822605, 10395673, 11007481, 11917103 and 4 more]; VIL1 [PMID 12269817, 15342783, 16921170]; WASF1 [PMID 16317717]; WBP2 [PMID 20736484, 21642474]; WNK4 [PMID 25805816]; WWOX [PMID 12514174, 15070730, 15126504, 15580310, 15664696, 16115915 and 12 more]; XRCC6 [PMID 16946300, 27998981]; YAP1 [PMID 18280240, 18701449, 20190765, 20562096, 23852372, 25361080 and 16 more]; ZAP70 [PMID 10037717, 10202147, 10318843, 11046020, 11514606, 11970985 and 44 more]; ZC3H4 [PMID 18698806, 21712546, 21983960, 23186163].
SRC has its phosphorylation controlled by AXL [PMID 2136766, 7578094, 9271228, 10958798, 11278940, 11304462 and 364 more]; CDK5 [PMID 7488156, 9271228, 10544291, 17192257, 18691976, 19369195 and 13 more]; CHEK1 [PMID 2136766, 7578094, 9171348, 9271228, 9655255, 10958798 and 391 more]; CSK [PMID 1383688, 1696179, 2136766, 2415973, 7477410, 7578094 and 404 more]; EPHB2 [PMID 2136766, 7578094, 9271228, 10958798, 11278940, 11304462 and 365 more]; GSK3B [PMID 2136766, 7578094, 9271228, 10958798, 11278940, 11304462 and 366 more]; PDGFRA [PMID 2136766, 7578094, 9271228, 10958798, 11278940, 11304462 and 364 more]; PDGFRB [PMID 1696179, 2136766, 2415973, 7477410, 7578094, 7730365 and 377 more]; PIK3CG [PMID 17192257, 20071362, 27169346]; PRKACA [PMID 11804588, 12221082, 12606547, 15546918, 17192257, 18088087 and 23 more]; PRKCD [PMID 2136766, 18069897, 24719451].
SRC has its state changed by CSK [PMID 1383688, 1696179, 2136766, 2415973, 7477410, 7578094 and 404 more]; PDGFRA [PMID 2136766, 7578094, 8647855, 9271228, 9739761, 10958798 and 366 more]; PDGFRB [PMID 1696179, 2136766, 2415973, 7477410, 7578094, 7730365 and 379 more]; PRKCD [PMID 2136766, 12719447, 18069897, 24719451].